# PedR regulon

Organism: Cyanothece sp. PCC 7425
Source: RegPrecise 3
Regulator type: Transcription factor
Regulation mode: repressor (activator)
Size: 4 genes in 4 operons
Method: comparative genomics reconstruction; positions are relative to the first gene's start codon

Regulated operons:
Operon slr1957
  Site: AAGTATTTATACCT at -86 (score 5.1)
  slr1957 (Cyan7425_3849): Conserved hypothetical protein
Operon rpe
  Site: GAGGAACTTTACCT at -14 (score 3.9)
  rpe (Cyan7425_1996): Ribulose-phosphate 3-epimerase
Operon ndhD2
  Sites: AAGTAGGTTTACCC at -110 (score 4.2); AAGTATTTATGCTC at -8 (score 4.4)
  ndhD2 (Cyan7425_0836): NADH dehydrogenase subunit
Operon pedR
  Site: AAGTAATTGTACGG at -28 (score 4.3)
  pedR (Cyan7425_0293): Thioredoxin status sensitive transcription regulator, LuxR family

Biological process: Photosynthesis; Carbon fixation
Effector: Trx, thioredoxin protein
Regulator family: LuxR
Regulator locus tag: Cyan7425_0293
Regulog: PedR - Cyanobacteria
